Transcription factor: VSX2 (visual system homeobox 2)
Organism: Homo sapiens
Source: CollecTRI
Content: signed transcription factor to target gene interactions collected from curated and text-mined resources

Repressed targets (1):
- NES (nestin): ExTRI, GEREDB; PMID 15893976

Targets with no sign in the literature, counted as activated by default (30):
- HPSE (heparanase): ExTRI; PMID 18555208
- ACHE (acetylcholinesterase (Yt blood group)): ExTRI; PMID 2960835
- VSX2 (visual system homeobox 2): ExTRI; PMID 20463215
- SMARCA4 (SWI/SNF related BAF chromatin remodeling complex subunit ATPase 4): ExTRI; PMID 19288495
- HTT (huntingtin): ExTRI; PMID 15647262
- CHGB (chromogranin B): ExTRI; PMID 16987240
- VSX1 (visual system homeobox 1): ExTRI; PMID 17919464
- CARM1 (coactivator associated arginine methyltransferase 1): ExTRI; PMID 16492776
- PCK1 (phosphoenolpyruvate carboxykinase 1): ExTRI; PMID 9039828
- RB1 (RB transcriptional corepressor 1): ExTRI; PMID 15647262
- AR (androgen receptor): ExTRI; PMID 12466965, 16492776
- HLA-DRB1 (major histocompatibility complex, class II, DR beta 1): ExTRI; PMID 22065586
- PDGFB (platelet derived growth factor subunit B): ExTRI; PMID 8662647
- POLL (DNA polymerase lambda): ExTRI; PMID 17099721
- MAPK8 (mitogen-activated protein kinase 8): ExTRI; PMID 18457359
- SCN5A (sodium voltage-gated channel alpha subunit 5): ExTRI; PMID 8223573
- BAD (BCL2 associated agonist of cell death): ExTRI; PMID 23065098
- CREBBP (CREB binding lysine acetyltransferase): ExTRI; PMID 16492776
- AHR (aryl hydrocarbon receptor): ExTRI; PMID 9778040
- F12 (coagulation factor XII): ExTRI; PMID 17939191
- NXNL1 (nucleoredoxin like 1): ExTRI, NTNU curated; PMID 19843539
- CES1 (carboxylesterase 1): ExTRI; PMID 16236706
- FMO3 (flavin containing dimethylaniline monoxygenase 3): ExTRI; PMID 18555208
- SAG (S-antigen visual arrestin): ExTRI; PMID 16236706
- MAPK9 (mitogen-activated protein kinase 9): ExTRI; PMID 18457359
- TP53 (tumor protein p53): ExTRI; PMID 19124064
- HLA-DQB1 (major histocompatibility complex, class II, DQ beta 1): ExTRI; PMID 20562015
- SP3 (Sp3 transcription factor): ExTRI; PMID 19389461
- GUSB (glucuronidase beta): ExTRI; PMID 12684874
- IGHG1 (immunoglobulin heavy constant gamma 1 (G1m marker)): ExTRI; PMID 12734361
